Organism: Drosophila melanogaster

Ligands in cell-cell communication lists:
[this receptor] (Protein borderless): listed by FlyPhoneDB2; other; high rank; annotation

Receptor: bdl
Protein name: Protein borderless